Type: phenotype
Organism: Homo sapiens

Curated causal relations that act on it:
CASP3 (Caspase-3) up-regulates [this phenotype] (indirect).
  Evidence (PMID 25787076; Mus musculus): The UPS by itself degrades actomyosin and myofibrillar proteins slowly, but when caspase-3 is activated, it cleaves actomyosin and the myofibrillar proteins to provide substrates for degradation in the UPS . Caspase-3 also can cleave specific subunits of the 19 S proteasome particle, which stimulates the proteolytic activity of the 26S proteasome[...] These results indicate that caspase-3 participates in the muscle proteolysis that is present in tumor-bearing mice

Caspase 3 complex (complex: CASP3) up-regulates [this phenotype] (indirect).
  Evidence (PMID 25787076; Mus musculus): The UPS by itself degrades actomyosin and myofibrillar proteins slowly, but when caspase-3 is activated, it cleaves actomyosin and the myofibrillar proteins to provide substrates for degradation in the UPS . Caspase-3 also can cleave specific subunits of the 19 S proteasome particle, which stimulates the proteolytic activity of the 26S proteasome[...] These results indicate that caspase-3 participates in the muscle proteolysis that is present in tumor-bearing mice

FBXO30 (F-box only protein 30) up-regulates [this phenotype] (indirect).
  Evidence (PMID 24076600; Mus musculus, muscle): gene (Fbxo30) that encodes a ubiquitin ligase required for muscle loss, which we named muscle ubiquitin ligase of the SCF complex in atrophy-1 (MUSA1)

FBXO32 (F-box only protein 32) up-regulates [this phenotype] (indirect).
  Evidence (PMID 25096180; Mus musculus): Muscle RING finger 1 (MuRF1) and muscle atrophy F-box (MAFbx)/atrogin-1 were identified more than 10 years ago as two muscle-specific E3 ubiquitin ligases that are increased transcriptionally in skeletal muscle under atrophy-inducing conditions, making them excellent markers of muscle atrophy
  Evidence (PMID 20871233; Mus musculus, skeletal muscle): Atrogin-1, but not MuRF-1, was induced at both the gene and protein level as ApcMin/+ mice aged from 3 to 6 months of age, going from a pre-cachectic to a cachectic state. Atrogin-1 mRNA and protein levels were also elevated in ApcMin/+ mice when we over-expressed IL-6 in the circulation.
  Evidence (PMID 11717410; Mus musculus, skeletal muscle): Atrogin-1 is one of the few examples of an F-box protein or Ub-protein ligase (E3) expressed in a tissue-specific manner and appears to be a critical component in the enhanced proteolysis leading to muscle atrophy in diverse diseases

FBXO32 (F-box only protein 32) up-regulates the activity of [this phenotype] (indirect).
  Evidence (PMID 25549588; Mus musculus): Muscle-specific ubiq- uitin ligases, muscle-specific RING-finger 1 (MURF1; also known as TRIM63)12 and atrogin 1 (also known as MAFBX)8, are markedly induced in almost all types of atrophy.

FOXO (protein family: FOXO6, FOXO3, FOXO4, FOXO1) up-regulates [this phenotype] (indirect).
  Evidence (PMID 15109499; Mus musculus, skeletal muscle): Foxo transcription factors induce the atrophy-related ubiquitin ligase atrogin-1 and cause skeletal muscle atrophy.

FOXO3 (Forkhead box protein O3) up-regulates [this phenotype] (indirect).
  Evidence (PMID 15109499; Mus musculus, skeletal muscle): Foxo transcription factors induce the atrophy-related ubiquitin ligase atrogin-1 and cause skeletal muscle atrophy.

TRIM63 (E3 ubiquitin-protein ligase TRIM63) up-regulates the activity of [this phenotype] (indirect).
  Evidence (PMID 25549588; Mus musculus): Muscle-specific ubiq- uitin ligases, muscle-specific RING-finger 1 (MURF1; also known as TRIM63)12 and atrogin 1 (also known as MAFBX), are markedly induced in almost all types of atrophy.

Regulated entity: Muscle_atrophy
Identifier: SIGNOR-PH40